Simplified description of the insulin/IGF-1 signal transduction (IIS) pathway in invertebrates and mammals
Insulin, IGF-1 and longevity. Diana van Heemst. Aging Dis. 2010 Oct;1(2):147-157. PMC3295030, Figure 1

Simplified description of the insulin/IGF-1 signal transduction (IIS) pathway in invertebrates and mammals. In the invertebrate C.elegans, multiple insulin/IGF-1 like ligands (INS1–38) bind to a single common receptor (DAF-2). After ligand binding, the signal is transduced from the activated receptor, either directly or via the insulin receptor substrate homolog protein-1 (IST-1) to the phosphatidylinositol 3-kinase (PI-3K) AGE-1 (ageing alteration-1)/AAP-1 [], which converts phosphatidylinositol 4,5-bisphosphate (PIP2) into phosphatidylinositol 3,4,5-trisphosphate (PIP3). Elevated levels of the second messenger PIP3 activate the 3-phosphoinositide dependent protein kinase-1 (PDK1) and the protein kinases B (PKB1-2 also known as AKT1–2), thus leading to the phosphorylation of DAF-16, a homolog of mammalian FoxO family of transcription factors by PKB1–2/AKT1–2. In mammals, three different insulin/IGF-1 receptor ligands are present: insulin, IGF-1 and IGF-2, which can bind to the insulin receptor isoforms A or B (IRA–B) or the IGF-1 receptor (IGF-1R). Upon ligand binding, activated insulin or IGF-1 receptors phosphorylate several intracellular substrates, including IR substrates (IRS1–4) and the Src-homology-2-containing protein (Shc). The phosphorylated substrates provide specific docking sites for intracellular effectors, including the p85 regulatory subunit of PI-3K and Growth-factor-receptor-bound protein-2 (Grb2). PI-3K converts PIP2 in the second messenger PIP3. Elevated levels of the second messenger activate PDK1 and PKB1–3 (also known as AKT1–3), which culminates, amongst others, in the phosphorylation the mammalian FoxO family of transcription factor members Foxo1a, 3a, 4, 6. Grb2 recruits the GDP/GTP exchange factor Son-of-Sevenless (SOS), upon which the small G-protein Ras is converted in its active conformation, leading to the activation of successively the intracellular kinases Raf (part of the family of mitogen activated protein kinase (MAPK) kinase kinases), Mitogen activated protein kinase/Extracellular-signal-regulated-Kinase kinases MEK1–2 (part of the family of MAPK kinases) and Extracellular-signal-Regulated-Kinases ERK1–2 (part of the family of MAPKs), culminating in the activation of transcription, amongst others, via the transcription factor ELK1 (member of ETS oncogene family).

Candidate Homo sapiens genes, from OCR of the figure and alias matching: IST1, IRS4, IRS1, IRS2, GRB2, PTEN, AKT1, AKT2, PDK1, AKT3, FOXO4, FOXO6, ELK1
